Curated model of A. baumannii ATCC 19606 (BioModels MODEL2406250008): Pentose phosphate pathway; rn01100 Metabolic pathways; rn01110 Biosynthesis of secondary metabolites; rn01120 Microbial metabolism in diverse environments; rn01200 Carbon metabolism
Organism: Acinetobacter baumannii ATCC 19606 = CIP 70.34 = JCM 6841
1 reaction and 1 gene.

1. ATP:D-Gluconate 6-phosphotransferase, EC 2.7.1.12
   D-Gluconic acid + ATP -> 6-Phospho-D-gluconate + ADP  (cytoplasm)
   Genes: PROKKA_00630